L-pyrrolysine biosynthesis (MetaCyc pathway; reactions matched in BKMS-react)

- methylornithine synthase (EC 5.4.99.58): L-lysine = (3R)-3-methyl-D-ornithine
   note: natural substrates
   ids: MetaCyc RXN-13074; BRENDA BR50344
- 3-methyl-D-ornithine---L-lysine ligase (EC 6.3.2.59): ATP + (3R)-3-methyl-D-ornithine + L-lysine = ADP + phosphate + N6-[(3R)-3-methyl-D-ornithinyl]-L-lysine
   note: natural substrates
   ids: MetaCyc RXN-13080; BRENDA BR53258
-  (EC 1.4.1): N6-[(3R)-3-methyl-D-ornithinyl]-L-lysine + NAD+ = L-pyrrolysine + ammonium + NADH + H+
   note: The complete reaction equation is not yet known.  This partial reaction equation is based on what is shown in the current literature |CITS: [21455182]|.; natural substrates
   ids: MetaCyc RXN-13084
Gene names in square brackets are Swiss-Prot proteins with that EC number.